gallate 1-beta-glucosyltransferase
EC 2.4.1.136
Class: Transferases > Glycosyltransferases > Hexosyltransferases
Systematic name: UDP-glucose:gallate beta-D-glucosyltransferase
Also called: UDP-glucose---vanillate 1-glucosyltransferase; UDPglucose:vanillate 1-O-glucosyltransferase; UDPglucose:gallate glucosyltransferase

Reaction
- UDP-glucose + gallate = UDP + 1-galloyl-beta-D-glucose

Reactions in KEGG
- UDP-glucose + Gallate <=> UDP + 1-O-Galloyl-beta-D-glucose (R03297)

Substrates
- UDP-glucose; gallate

Products
- UDP; 1-galloyl-beta-D-glucose

Pathways
- Biosynthesis of various plant secondary metabolites (map00999)

Comment
- A number of substituted benzoic acids and, more slowly, cinnamic acids, can act as acceptors. Vanillin is the best acceptor investigated.

Orthologs
- gallate 1-beta-glucosyltransferase (UGT84A13, K23279)

History
- EC 2.4.1.136 created 1984

References
- Gross GG. Synthesis of beta-glucogallin from UDP-glucose and gallic acid by an enzyme preparation from oak leaves. FEBS Lett 148:67-70 (1982)
- Gross GG. Partial-purification and properties of UDP-glucose-vanillate 1-O-glucosyl transferase from oak leaves. Phytochemistry 22:2179-2182 (1983)
